MNXR197905: acetylindoxyl oxidase

Reaction: Acetylindoxyl (MNXM1369252) + O2 (MNXM735438) = N-acetylisatin (MNXM4713) + H2O (WATER)
Mass and charge balanced.
Compounds:
- Acetylindoxyl (MNXM1369252; seedM:cpd01547), C10H9NO2, charge 0, SMILES CC(=O)N1CC(=O)C2=CC=CC=C21
- O2 (MNXM735438; chebi:15379), O2, charge 0, SMILES O=O
- N-acetylisatin (MNXM4713; chebi:16050), C10H7NO3, charge 0, SMILES CC(=O)N1C(=O)C(=O)C2=CC=CC=C21
- H2O (WATER; mnx:WATER), H2O, charge 0, SMILES [H]O[H]
EC numbers: 1.7.3.2 (acetylindoxyl oxidase)

The same reaction in each source database:
- ModelSEED rxn02732 (acetylindoxyl oxidase; ACETYLINDOXYL-OXIDASE-RXN.c; N-Acetylindoxyl:oxygen oxidoreductase; N-acetylindoxyl:oxygen oxidoreductase): O2 + Acetylindoxyl = H2O + N-Acetylisatin
- ModelSEED rxn06513 (N-Acetylindoxyl:oxygen oxidoreductase; N-acetylindoxyl:oxygen oxidoreductase; R03873; acetylindoxyl oxidase): H2O + N-Acetylisatin = O2 + Acetylindoxyl
